A compound

[Properties]
Formula: C11H12N4O3S
Exact mass: 280.0630
Mol weight: 280.31

Name of this compound: Sulfamethopyrazine
KEGG compound C12616
Also called: Sulfalene

[Comment]
Same as: D01216

[Cross-references]
CAS: 152-47-6
PubChem: 583006
NIKKAJI: J3.271I
